Drug: Emavusertib mesylate (USAN)
KEGG drug D12532

[Properties]
- Formula: C24H25N7O5. CH4SO3
- Exact mass: 587.1798
- Mol weight: 587.61

[Efficacy]
- Antineoplastic, Serine/threonine kinase inhibitor

[Targets]
- IRAK4

[Pathways of the targets]
- MAPK signaling pathway (hsa04010)
- NF-kappa B signaling pathway (hsa04064)
- Toll-like receptor signaling pathway (hsa04620)
- NOD-like receptor signaling pathway (hsa04621)

[Classification]
- Target-based classification of drugs > Protein kinases > Serine/threonine kinases > TKL group > IRAK4

[Comment]
- Treatment of hematologic malignancies
- Chemical structure group: DG03236

[Cross-references]
- CAS: 2376399-40-3
- PubChem: 497620945
